Organism: Homo sapiens

Components:
1. FIGNL1 (Fidgetin-like protein 1, UniProt Q6PIW4)
2. FIRRM (FIGNL1-interacting regulator of recombination and mitosis, UniProt Q9NSG2)

Antagonists: Cisplatin (CHEBI:27899)
Evidence: physical interaction evidence used in manual assertion (ECO:0000353); intact:EBI-55028631
References: PMID 29608566, PMID 38286805

Complex: FLIP-FIGNL1 DNA interstrand crosslink repair complex
Complex Portal accession: CPX-9561
Also called: C1orf112-FIGNL1 complex

Regulates RAD51 (Q06609) chromatin association and persistence on nucleofilaments following exogenous DNA damage. Required for both interstrand crosslinking and homologous repair.

Gene Ontology: DNA repair complex (GO:1990391); homologous recombination (GO:0035825); interstrand cross-link repair (GO:0036297)